The molecular mechanism of floral transition induced by exogenous GA3 in LA hybrid lily ‘Aladdin’
Transcriptional Regulatory Network of GA Floral Induction Pathway in LA Hybrid Lily. Wenqi Li, et al. Int J Mol Sci. 2019 Jun;20(11):2694. PMC6600569, F28
